# Pomaglumetad methionil (USAN)
KEGG drug D09949
Also called: Pomaglumetad methionil monohydrate

[Properties]
Formula: C12H18N2O7S2. H2O
Exact mass: 384.0661
Mol weight: 384.43

[Efficacy]
Antipsychotic, Metabotropic glutamate receptor agonist

[Targets]
GRM2
GRM3

[Pathways of the targets]
Neuroactive ligand-receptor interaction (hsa04080)
Glutamatergic synapse (hsa04724)

[Classification]
Target-based classification of drugs > G Protein-coupled receptors > Metabotropic glutamate receptor family > Glutamate (metabotropic) > GRM2
Target-based classification of drugs > G Protein-coupled receptors > Metabotropic glutamate receptor family > Glutamate (metabotropic) > GRM3

[Comment]
Active form of prodrug: LY404039
Treatment of schizophrenia
Chemical structure group: DG02201

[Cross-references]
CAS: 956385-05-0
PubChem: 135626675
LigandBox: D09949
